Transcription factor: RORC (RAR related orphan receptor C)
Species: Homo sapiens
Database: TRRUST v2
Content: regulatory links found by sentence-based text mining and checked by hand

Targets, direction not stated (2):
- IL17A (interleukin 17A): PMID 19578368
- IL22 (interleukin 22): PMID 19578368
